Kinetic measurements of one enzymatic reaction
Gracilariopsis sp.: exo-(1->4)-alpha-D-glucan lyase (EC 4.2.2.13). Source: Detailed dissection of a new mechanism for glycoside cleavage: alpha-1,4-glucan lyase (PMID 14596624).
  forward direction; rate law Michaelis-Menten; pH 6, 30 °C; pKa 5.15, Km(2,5-Dinitrophenyl-alpha-D-glucopyranoside) 0.0099 M, concentration(2,5-Dinitrophenyl-alpha-D-glucopyranoside) 0.003 to 0.03 M, kcat/Km(2,5-Dinitrophenyl-alpha-D-glucopyranoside) 1100 M^-1 s^-1, kcat 11 s^-1

Reaction: 2,5-Dinitrophenyl-alpha-D-glucopyranoside <-> 1,5-Anhydro-D-fructose + 2,5-Dinitrophenol (SABIO-RK)
MetaNetX Reaction: MNXR133530